N-Methyl-L-amino acid (cpd12261) in ModelSEED biochemistry

formula C3H6NO2R, charge 0, mass 88.0; SMILES *[C@H]([NH2+]C)C(=O)[O-]

Synonyms: N-Alpha-Methyl-L-Amino-Acids; an N-methyl-L-amino acid; an Nalpha-methyl L-amino acid

KEGG C03148; MetaCyc N-Alpha-Methyl-L-Amino-Acids; ChEBI 86139

Consumed in:
- H2O + O2 + N-Methyl-L-amino acid <=> H2O2 + Formaldehyde + L-Amino acid (rxn05954, EC 1.5.3.2)
- H2O + O2 + N-Methyl-L-amino acid <=> H2O2 + Formaldehyde + L-Amino-Acids (rxn47104)